Pathway figure: Immunogenic ferroptosis and where to find it?
Paper: Immunogenic ferroptosis and where to find it?. Robin Demuynck, et al. J Immunother Cancer. 2021;9(12):e003430. PMC8671998, F3
Possible Homo sapiens genes, matched automatically to the figure's text: IL1B, IL18, HMGB1, TLR4, TLR2, TLR9

Caption: Immunogenic potential of ferroptosis. Several factors might influence the immunogenicity of ferroptosis. Early, but not late, ferroptotic cancer cells are immunogenic in vitro and in vivo, and HMGB1 and ATP are released by early ferroptotic cancer cells. it is unknown if CRT is exposed on early ferroptotic cells, and this requires investigation. Notably, HMGB1 and ATP are not released by late ferroptotic cells. HMGB1 might act through the AGER/RAGE or TLR2/TLR4/TLR9 pathway and activate innate and adaptive immunity. Moreover, knockdown of the HMGB1 gene decreases erastin-induced ferroptosis, therefore pointing to the regulatory role of HMGB1 in ferroptosis (*). Another component potentially modifying the immunogenicity of ferroptotic cell death might hide behind oxPLs and other oxidized products generated during ferroptosis. OxPLs (eg, oxPE) can play a dual role in ferroptosis, inducing either tumor promotion or tumor suppression. However, the role of oxidized oxPLS in the immunogenicity of ferroptosis is not known. CRT, calreticulin; HMGB1, high-mobility group 1; IL, interleukin; oxPE, oxidized phosphatidylethanolamine; oxPL, oxidized phospholipid; oxPS, oxidized phosphatidylserine.
